Reaction: NADH (MNXM10) + (+)-artemisinic aldehyde (MNXM8320) = presilphiperfolan-8beta-ol (MNXM4786) + NAD(+) (MNXM8)
Not balanced or not checked.
Compounds:
- NADH (MNXM10; chebi:57945), C21H27N7O14P2, charge -2, SMILES NC(=O)C1=CN([C@@H]2O[C@H](COP(=O)([O-])OP(=O)([O-])OC[C@H]3O[C@@H](N4C=NC5=C4N=CN=C5N)[C@H](O)[C@@H]3O)[C@@H](O)[C@H]2O)C=CC1
- (+)-artemisinic aldehyde (MNXM8320; chebi:64688), C15H22O, charge 0, SMILES C=C(C=O)[C@@H]1CC[C@@H](C)[C@@H]2CCC(C)=C[C@@H]21
- presilphiperfolan-8beta-ol (MNXM4786; chebi:60968), C15H26O, charge 0, SMILES C[C@@H]1CC[C@H]2C(C)(C)C[C@]3(C)CC[C@@H]1[C@@]23O
- NAD(+) (MNXM8; chebi:57540), C21H26N7O14P2, charge -1, SMILES NC(=O)C1=CC=C[N+]([C@@H]2O[C@H](COP(=O)([O-])OP(=O)([O-])OC[C@H]3O[C@@H](N4C=NC5=C4N=CN=C5N)[C@H](O)[C@@H]3O)[C@@H](O)[C@H]2O)=C1

The same reaction in each source database:
- ModelSEED: NAD + Presilphiperfolan-8beta-ol = NADH + 3 H+ + artemisinic aldehyde

Names: alcohol dehydrogenase [NAD(P)+]; ALCOHOL-DEHYDROGENASE-NADP+-RXN.c.metaexp.CPD-11441_CPD-7557_NAD_NADH; alcohol dehydrogenase [NAD(P)]; alcohol:NAD(P)+ oxidoreductase; aldehyde reductase (NADPH/NADH); retinal reductase; alcohol dehydrogenase [NAD(P)(+)]
EC numbers: 1.1.1.71 (alcohol dehydrogenase [NAD(P)(+)])
Source identifiers: ModelSEED rxn35863
MetaNetX MNXR181199
